Curated chemical-gene interactions, Comparative Toxicogenomics Database
Organism: Cavia porcellus

The compound binds to protein:
- HTR1B (PMID 11888550)

Compound: alniditan (MeSH C100822)
